Organism: Rattus norvegicus
Source: PhosphoSitePlus regulatory sites

Modified sites with a known effect (11):
- Y106 phosphorylation: MKTATNIyIFNLALA | domain 7tm_1; TM | function: activity, inhibited | PMID 11353794
- Y166 phosphorylation: CTMSVDRyIAVCHPV | domain 7tm_1 | function: activity, inhibited | note: reduces G-protein coupling efficiency of the mu opioid receptor | PMID 11353794; 19959593
- T180 phosphorylation: VKALDFRtPRNAKIV | domain 7tm_1 | function: receptor desensitization, altered | protein binding: MOR-1 (effect not reported) | note: Mutagenesis indicates T180 is required for receptor uncoupling, but phosphorylation of site has not been directly demonstrated. | PMID 11060299; 14978231
- S261 phosphorylation: LMILRLKsVRMLSGS | domain 7tm_1 | function: receptor desensitization, altered | protein binding: MOR-1 (effect not reported) | PMID 9326307
- S266 phosphorylation: LKSVRMLsGSKEKDR | domain 7tm_1 | function: receptor desensitization, altered | PMID 10908300; 9326307
- S355 phosphorylation: REFCIPTsSTIEQQN | function: receptor desensitization, altered; phosphorylation | PMID 12123746
- T357 phosphorylation: FCIPTSStIEQQNST | function: receptor desensitization, altered; phosphorylation | PMID 12123746
- S363 phosphorylation: STIEQQNsTRVRQNT | function: molecular association, regulation; receptor desensitization, altered; receptor internalization, altered | protein binding: ARR3 (induced); ARRB2 (induced) | PMID 11278523; 18558479; 23106126
- T370 phosphorylation: STRVRQNtREHPSTA | function: molecular association, regulation; receptor desensitization, altered; receptor internalization, altered; phosphorylation | protein binding: ARR3 (induced); ARRB2 (induced) | PMID 11278523; 12860981; 18558479; 23106126
- S375 phosphorylation: QNTREHPsTANTVDR | function: molecular association, regulation; receptor desensitization, altered; receptor internalization, altered; protein conformation | protein binding: ARR3 (induced); ARRB2 (induced) | PMID 11278523; 12860981; 15272312; 15890842; 18558479; 23106126
- T394 phosphorylation: LENLEAEtAPLP___ | function: receptor desensitization, altered; receptor internalization, altered | PMID 10820022; 12860981; 9312100

Protein: Oprm1 (opioid receptor, mu 1)
Protein type: GPCR, family 1; Membrane protein, integral; Membrane protein, multi-pass; Receptor, GPCR
UniProt: P33535
